Ortholog: CRP/FNR family transcriptional regulator, putaive post-exponential-phase nitrogen-starvation regulator
KEGG ortholog K16326
Symbol: yeiL

## Functional classification
KEGG Orthology (KO) > Brite Hierarchies > Protein families: genetic information processing > Transcription factors
Transcription factors > Prokaryotic type > Helix-turn-helix > CRP/FNR family

## Genes in model organisms
Escherichia coli K-12 MG1655: yeiL

## Cross-references
COG: COG0664

## References
Anjum MF et al. YeiL, the third member of the CRP-FNR family in Escherichia coli. Microbiology 146 Pt 12:3157-70 (2000) PMID:11101674
